PLA2G7 (Homo sapiens): relations recorded in HumanCyc
These relations were computed from reaction records, so a cited paper may support only one of the underlying steps.

PLA2G7 catalyses a step that follows the step catalysed by LPCAT1; LPCAT2.
PLA2G7 catalyses a step that precedes the step catalysed by ACSS1; ACSS2 [PMID 10843999]; ACSS3; LPCAT1; LPCAT2.
PLA2G7 controls consumption of 2-acetyl-1-alkyl-sn-glycero-3-phosphocholine [PMID 8675689].
PLA2G7 controls production of 1-alkyl-sn-glycero-3-phosphocholine [PMID 8675689]; acetate [PMID 8675689].